Glce (MGI:MGI:2136405)
Organism: Mus musculus
Type: Gene Ontology causal activity model

Annotated activities:
- Glce has racemase and epimerase activity, acting on carbohydrates and derivatives [PMID 11274177]
Other statements:
- Glce (located in Golgi apparatus) [PMID 11279150]